17-alpha-Hydroxypregnenolone
Rattus norvegicus, Comparative Toxicogenomics Database, MeSH D006907

Effects on cell and tissue processes:
- [daidzein affects hormone metabolic process] which results in decreased abundance of 17-alpha-Hydroxypregnenolone, in Plasma (PMID 39954026)
- [Atorvastatin results in decreased steroid biosynthetic process] which results in decreased abundance of 17-alpha-Hydroxypregnenolone, in Testis (PMID 29574565)
- [Atorvastatin results in decreased steroid biosynthetic process] which results in decreased abundance of 17-alpha-Hydroxypregnenolone, in Adrenal Glands (PMID 29574565)
